MBIP (MAP3K12 binding inhibitory protein 1)
Signalling relations curated in SPIKE. Organism: Homo sapiens.

Member of: ATAC-type  (complex); ATAC-(p/CAF) (complex)
Interacts with: RAP1GDS1 (IP) [PMID 16189514]; CCDC85B (Y2H) [PMID 16189514]; NINL (Y2H) [PMID 16189514]; MCM7 (IP) [PMID 16189514]; MBIP (Y2H) [PMID 16189514]; MBIP (Y2H) [PMID 16189514]; PPFIA1 (IP) [PMID 16189514, 16713569]; CEP63 (Y2H) [PMID 16189514, 17145710]; EPB41L3 (IP) [PMID 16189514, 16713569]; DGCR6L (IP) [PMID 16189514]; WDR5 (IP) [PMID 16189514, 16713569]; FXR2 (IP) [PMID 16189514, 16713569]; LMO3 (IP) [PMID 16713569]; COPS4 (IP) [PMID 16189514]; KAT14 (IP) [PMID 16189514]; VTA1 (IP) [PMID 16189514]; NDEL1 (IP) [PMID 16189514]; PLEKHF2 (IP) [PMID 16189514]